Relations of Homo sapiens UROC1 in Comparative Toxicogenomics Database, through Pathway Commons

UROC1 is affected by Aflatoxin B2 alpha [PMID 30157460]; N,N-diethyl-m-toluamide [PMID 27091632]; N-Nitrosopyrrolidine [PMID 32234424]; O-methyleugenol [PMID 32234424]; aflatoxin B1 [PMID 30157460]; benzo[a]pyrene [PMID 21871943, 22228805, 27901495, 30157460, 32234424]; benzo[e]pyrene [PMID 30157460]; diazinon [PMID 22964155]; methapyrilene [PMID 30157460]; obeticholic acid [PMID 27939613]; paracetamol [PMID 22230336].